Organism: Homo sapiens

Regulation collected from pathway and interaction resources:
1. AR (Androgen receptor) regulates transcription of [this gene product] [HTRIdb; PMID 20610535]
2. E2F4 (Transcription factor E2F4) regulates transcription of [this gene product] [HTRIdb; PMID 17531812]
3. Binding partners, no direction known: DRG1 [HINT, HuRI, IntAct; PMID 33961781, 35271311, 21516116, 25416956, 32296183]

Intercellular roles and location: intracellular

Target: ZC3H15
Identifier: Q8WU90
Protein name: Zinc finger CCCH domain-containing protein 15